Pathway figure: Illustration of the PI3K/Akt/mTOR pathway
Paper: The PI3K/AKT/mTOR pathway in breast cancer: targets, trials and biomarkers. Elisavet Paplomata, et al. Ther Adv Med Oncol. 2014 Jul;6(4):154-166. PMC4107712, F1
Automatic matches of the figure's words to Homo sapiens gene names (unchecked): EGFR, PDK1, PTEN, DEPTOR, TSC2, TSC1, RHEB

Caption: Illustration of the PI3K/Akt/mTOR pathway. The PI3K/Akt/mTOR pathway is a major intracellular network that leads to cell proliferation. The activation of Akt inhibits TSC, which acts as a GTPase activating protein for Rheb. mTORC1 stimulates protein synthesis, metabolism and cell growth via modulation of S6K1 and 4EBP1. mTORC2 activates Akt, which then inhibits the proteolysis of Cyclin D1/E. PTEN and TSC are significant tumor suppressors (shown in green). 4EBP1, eukaryotic initiation factor 4E binding protein 1; Akt, protein kinase B; Glut1, glucose transporter 1; GTPase, guanosine triphosphatase; HIF-1, hypoxia inducible factor 1; IRS, insulin receptor substrate; mTORC1/2, mammalian target of rapamycin complex 1/2; PI3K, phosphatidylinositol 3 kinase; PTEN, phosphatase and tensin homolog; S6K1, S6 kinase 1; TSC, tuberous sclerosis.
